Operon: ldhA
Species: Escherichia coli K-12 MG1655
Database: RegulonDB 14.5
Location: 1441854-1442843, reverse strand
Promoter sequences: the transcription start is the capital letter

Genes in order:
1. ldhA (b1380): D-lactate dehydrogenase

Transcription units:
- ldhA, from promoter ldhAp (sigma32), start -72 from ldhA, sequence gaaggttgcgcctacactaagcatagttgttgatgaatttttcaatatcgccatagctttCaattaaatttgaaattttgt. Unrated evidence, PMID 11535784, 9025293, 22430499, 30810277.
